Mir873a PMID:28837808
Organism: Mus musculus
Type: Gene Ontology causal activity model
Gene products: Il17a, Mir873a

Activities in causal order:
1. activity of Mir873a [PMID 28837808]
   is causally upstream of or within, positive effect (+) T-helper 17 cell differentiation [PMID 28837808]
2. activity of Mir873a [PMID 28837808]
   is causally upstream of or within step 3 (miRNA-mediated post-transcriptional gene silencing) [PMID 28837808]
3. miRNA-mediated post-transcriptional gene silencing
   Human Foxo1 Mouse Foxo1
4. activity of Mir873a [PMID 28837808]
   is causally upstream of or within, positive effect (+) step 5 (gene expression) [PMID 28837808]
5. gene expression
   input: Il17a [PMID 28837808]
Other statements:
- Mir873a
- miRNA-mediated post-transcriptional gene silencing
- molecular_function